A pathway in Homo sapiens.

Steps of the pathway (the order is not curated; it follows the arrows of the diagram):
1. CPEB1 -> chr15:85722039
2. CPEB1 binds TENT4B
3. CPEB1 -> Adds polyadenyl tails to mRNA 3'-UTR (PMID 24990967)
4. TENT4B stimulates SLC2A1 (PMID 28383716)
5. AP3B2 binds AP3B2:AP3D1:AP3M2:AP3S1:Neuronal AP-3 adaptor complex complex
6. C15orf40 -> Unknown function
7. TM6SF1 -> Unknown function
8. GOLGA6L4 -> Unknown function golgin
9. WDR73 -> unknown function
10. ZNF592 -> Transcriptional regulator CNS development
11. HOMER2 stimulates GRM1 (PMID 9808459)
12. HOMER2 stimulates GRM5 (PMID 9808459)
13. HOMER2 stimulates ITPR1 (PMID 9808459)
14. HOMER2 stimulates DNM3 (PMID 9808459)
15. HOMER2 stimulates AGAP2 (PMID 9808459)
16. HOMER2 stimulates RYR1 (PMID 12223488, 9808459)
17. HOMER2 stimulates RYR2 (PMID 9808459)
18. HOMER2 stimulates SHANK1 (PMID 9808459)
19. HOMER2 stimulates SHANK3 (PMID 9808459)
20. RAMAC stimulates RNMT (PMID 22099306)
21. RAMAC binds RAMAC:RNMT complex (PMID 22099306, 27422871)
22. RNMT binds RAMAC:RNMT complex
23. BTBD1 binds TOP1 (PMID 11818025)
24. BNC1 -> Regulates keratinocytes differentiating in squamous epithelia and hair follicles
25. SH3GL3 binds HTT (PMID 9809064)
26. SH3GL3 binds SYNJ1 (PMID 10542231)
27. ADAMTSL3 -> Unknown function
28. UBE2Q2L (UBE2Q2P7) -> Unknown function
29. ZSCAN2 -> Unknown function
30. NMB binds NMBR (PMID 10840151)
31. NMBR stimulates [G alpha (q) signaling events] (PMID 10840151)
32. SEC11A binds SPCS3:SPCS1:Signal peptidase complex:SPCS2:SEC11A complex (PMID 34388369)
33. SPCS3:SPCS1:Signal peptidase complex:SPCS2:SEC11A complex -> Cleaves N-terminal signal sequence when transporting proteins from cytoplasm to ER lumen
34. PDE8A binds RAF1 (PMID 23509299)
35. RAF1 -| EGF (PMID 23509299)
36. FSD2 -> Fibronectin Exact function unknown
37. WHAMM stimulates AP3B2:AP3D1:AP3M2:AP3S1:Actin-related protein 2/3 complex complex (PMID 18614018)
38. AP3B2:AP3D1:AP3M2:AP3S1:Actin-related protein 2/3 complex complex stimulates Microtubule mediated ER to Golgi transport (PMID 18614018)
39. ALPK3 -> Protein kinase involved in cardiac development
40. Uridine -> Uridine (catalysed by SLC28A1; Rhea 69887)
41. Thymidine -> Thymidine (catalysed by SLC28A1; Rhea 69891)
42. Cytidine -> Cytidine (catalysed by SLC28A1; Rhea 69895)
43. Adenosine -> Adenosine (catalysed by SLC28A1; Rhea 69927)
44. L-serine residue => O-phospho-L-serine residue (catalysed by ALPK3; Rhea 17989)
45. cAMP => AMP (catalysed by PDE8A; Rhea 25277; PMID 18983167)
46. ATP => ADP (catalysed by ALPK3; Rhea 17989)
47. L-threonine residue => O-phospho-L-threonine residue (catalysed by ALPK3; Rhea 46608)

Also drawn, without a connecting line: MIR4515

Gene products (47): MIR4515, AP3B2, AP3D1, AP3M2, AP3S1, GRM1, RYR2, DNM3, PDE8A, RAMAC, GOLGA6L4, SH3GL3, ADAMTSL3, RAF1, C15orf40, NMB, EGF, HOMER2, SEC11A, FSD2, RYR1, WDR73, BTBD1, SHANK1, SYNJ1, SPCS3, SLC2A1, WHAMM, BNC1, CPEB1, SPCS1, NMBR, AGAP2, TOP1, ALPK3, ITPR1, RNMT, GRM5, UBE2Q2P7, SLC28A1, HTT, SPCS2, TM6SF1, SHANK3, ZSCAN2, ZNF592, TENT4B

Small molecules: Adenosine, Thymidine, L-threonine residue, O-phospho-L-serine residue, Cytidine, Uridine, ADP, cAMP, AMP, ATP, O-phospho-L-threonine residue, L-serine residue

Pathway name: 15q25 copy number variation
Organism: Homo sapiens. WikiPathways WP5408.
Classified as: chromosome 15q25 deletion syndrome; disease pathway

15q25.2 or generally 15q25 copy number variations are rare genetic disorders that cause neuropsychiatric disorders, developmental delay and cardiac abnormalities. The exact chromosomal position for this pathway (chr15:83219735-85722039, GRCh37) was taken from Kirov et al. 2014 10.1016/j.biopsych.2013.07.022 and literature cited there.

Linked pathways: G alpha (q) signaling events
Diagram labels: chr15:83219735; cell
Notes on components:
- Neuronal AP-3 adaptor complex: Complex portal
- Actin-related protein 2/3 complex: Complex portal
References:
- Gonatopoulos-Pournatzis T et al. (2011) RAM/Fam103a1 is required for mRNA cap methylation. Mol Cell. PMID 22099306
- Xu L et al. (2002) Characterization of BTBD1 and BTBD2, two similar BTB-domain-containing Kelch-like proteins that interact with Topoisomerase I. BMC Genomics. PMID 11818025
- Tu JC et al. (1998) Homer binds a novel proline-rich motif and links group 1 metabotropic glutamate receptors with IP3 receptors. Neuron. PMID 9808459
- Liaci AM et al. (2021) Structure of the human signal peptidase complex reveals the determinants for signal peptide cleavage. Mol Cell. PMID 34388369
- Jaouadi H et al. (2018) Novel ALPK3 mutation in a Tunisian patient with pediatric cardiomyopathy and facio-thoraco-skeletal features. J Hum Genet. PMID 30046096
- Çağlayan AO et al. (2017) ALPK3 gene mutation in a patient with congenital cardiomyopathy and dysmorphic features. Cold Spring Harb Mol Case Stud. PMID 28630369
- Feng W et al. (2002) Homer regulates gain of ryanodine receptor type 1 channel complex. J Biol Chem. PMID 12223488
- Sittler A et al. (1998) SH3GL3 associates with the Huntingtin exon 1 protein and promotes the formation of polygln-containing protein aggregates. Mol Cell. PMID 9809064
- Campellone KG et al. (2008) WHAMM is an Arp2/3 complex activator that binds microtubules and functions in ER to Golgi transport. Cell. PMID 18614018
- Shin J et al. (2017) Essential role for non-canonical poly(A) polymerase GLD4 in cytoplasmic polyadenylation and carbohydrate metabolism. Nucleic Acids Res. PMID 28383716
- Phelan DG et al. (2016) ALPK3-deficient cardiomyocytes generated from patient-derived induced pluripotent stem cells and mutant human embryonic stem cells display abnormal calcium handling and establish that ALPK3 deficiency underlies familial cardiomyopathy. Eur Heart J. PMID 27106955
- Cestra G et al. (1999) The SH3 domains of endophilin and amphiphysin bind to theproline-rich region of synaptojanin 1 at distinct sites that display an unconventional binding specificity. J Biol Chem. PMID 10542231
- Varshney D et al. (2016) Molecular basis of RNA guanine-7 methyltransferase (RNMT) activation by RAM. Nucleic Acids Res. PMID 27422871
- Afroz T et al. (2014) A fly trap mechanism provides sequence-specific RNA recognition by CPEB proteins. Genes Dev. PMID 24990967
- Ohki-Hamazaki H (2000) Neuromedin B. Prog Neurobiol. PMID 10840151
- Wang H et al. (2008) Kinetic and structural studies of phosphodiesterase-8A and implication on the inhibitor selectivity. Biochemistry. PMID 18983167
- Tseng H et al. (1994) Association of basonuclin with ability of keratinocytes to multiply and with absence of terminal differentiation. J Cell Biol. PMID 8034748
- Nicolas E et al. (2010) CAMOS, a nonprogressive, autosomal recessive, congenital cerebellar ataxia, is caused by a mutant zinc-finger protein, ZNF592. Eur J Hum Genet. PMID 20531441
- Almomani R et al. (2016) Biallelic Truncating Mutations in ALPK3 Cause Severe Pediatric Cardiomyopathy. J Am Coll Cardiol. PMID 26846950
- Brown KM et al. (2013) Phosphodiesterase-8A binds to and regulates Raf-1 kinase. Proc Natl Acad Sci U S A. PMID 23509299